Organism: Methanoculleus marisnigri (strain ATCC 35101 / DSM 1498 / JR1)

Member: Cysteate synthase, gene Memar_0111, UniProt A3CRP6, EC 2.5.1.76
  O-phospho-L-serine + sulfite + H(+) = L-cysteate + phosphate [RHEA:26486]
  Cofactors: pyridoxal 5'-phosphate
  Function: Specifically catalyzes the beta-elimination of phosphate from L-phosphoserine and the beta-addition of sulfite to the dehydroalanine intermediate to produce L-cysteate.
  Evidence for the pathway: by sequence model

Pathway: coenzyme M biosynthesis (cofactor biosynthesis) in Methanoculleus marisnigri (strain ATCC 35101 / DSM 1498 / JR1).
